Overview of potential pathways of OAT/OATP transporter trafficking
Trafficking and other regulatory mechanisms for organic anion transporting polypeptides and organic anion transporters that modulate cellular drug and xenobiotic influx and that are dysregulated in disease. Michael Murray, et al. Br J Pharmacol. 2017 Jul;174(13):1908-1924. PMC5466541, F3

Overview of potential pathways of OAT/OATP transporter trafficking. N‐glycosylation in the ER‐Golgi apparatus is followed by vesicular delivery to the plasma membrane. Subsequent internalization from the plasma membrane occurs via clathrin‐coated pits and caveolae that deliver transporters to the early endosome. From the early endosome evidence suggests that certain transporters could be delivered to the late endosome for lysosomal degradation, or to the recycling endosome and the Golgi apparatus for targeted delivery back to the plasma membrane. Individual OAT/OATP transporters have been detected in each of the subcellular locations indicated. However, each pathway has not been uniformly established for all transporters. Greater mechanistic detail along each of the proposed pathways is also required. Key: vertical blue bars indicate unglycosylated transporter monomers in the Golgi apparatus; G indicates N‐glycosylated transporter monomers.

Text mining of the figure suggests these Homo sapiens genes: CLTB, CLTA, CLTC
